Ufrenmeran (JAN/INN)
KEGG drug D12610
Also called: Tegrenmeran (JAN); Bemremeran (JAN); MAFB-7256a; Daichirona (TN)

## Efficacy
- Active immunization (SARS-CoV-2)

## Targets
- SARS-CoV-2 spike glycoprotein

## Pathways of the targets
- Viral genome structure (ko03230)
- Virion - Coronavirus (ko03262)
- Coronavirus disease - COVID-19 (ko05171)

## Networks
- SARS coronavirus 2 (SARS-CoV-2) (nt06171)

## Class
- Antiviral
- DG03172  COVID-19 vaccine

## Classification
- Anatomical Therapeutic Chemical (ATC) classification > J ANTIINFECTIVES FOR SYSTEMIC USE > J07 VACCINES > J07B VIRAL VACCINES > J07BN Covid-19 vaccines > J07BN01 Covid-19, RNA-based vaccine
- Therapeutic category of drugs in Japan > 6  Agents against pathologic organisms and parasites > 63  Biological preparations > 631  Vaccines > 6313  Viral vaccines
- Drug groups > Antiviral > DG03172  COVID-19 vaccine
- New drug approvals in Japan [br08318.html] > Drugs with new active ingredients

## Comment
- Therapeutic category: 6313
- ATC code: J07BN01
- Product: D12610<JP>

## Cross-references
- CAS: 2749556-96-3
- PubChem: 497621023
